Reaction: adenosylcob(III)inamide phosphate + H(+) + ADP + phosphate = (R)-1-aminopropan-2-yl phosphate + ATP + adenosylcob(III)yrate
Mass and charge balanced.

The same reaction in each source database:
- BiGG: Adenosyl cobinamide phosphate + ADP C10H12N5O10P2 + H+ + Phosphate = ATP C10H12N5O13P3 + Adenosyl-cobyric acid + D-1-Aminopropan-2-ol O-phosphate
- KEGG: Adenosyl cobyrinate hexaamide + D-1-Aminopropan-2-ol O-phosphate + ATP <=> Adenosyl cobinamide phosphate + ADP + Orthophosphate
- MetaCyc: ATP + adenosylcobyrate + (R)-1-amino-2-propanol O-2-phosphate => ADP + adenosyl-cobinamide phosphate + phosphate + H+
- Rhea: (R)-1-aminopropan-2-yl phosphate + adenosylcob(III)yrate + ATP = adenosylcob(III)inamide phosphate + ADP + phosphate + H(+)
- ModelSEED: ATP + (R)-1-Aminopropan-2-yl phosphate + Adenosylcobyric acid = ADP + Phosphate + H+ + Adenosyl cobinamide phosphate

Names: Adenosylcobinamide-phosphate synthase; adenosylcobyric acid:(R)-1-aminopropan-2-yl phosphate ligase; CbiB; R06529; adenosylcobinamide-phosphate synthase; adenosylcobyric acid:(R)-1-aminopropan-2-yl phosphate ligase (ADP-forming); RXN-6261.p
EC numbers: 6.3.1.10 (adenosylcobinamide-phosphate synthase)
Source identifiers: BiGG ADCPS2, KEGG R06529, MetaCyc RXN-6261, Rhea 21896, ModelSEED rxn04384, ModelSEED rxn24142
MetaNetX MNXR190579
